Organism: Homo sapiens
Source: Almen2009, classes

Members (4):
SLC45A1, SLC45A2, SLC45A3, SLC45A4

Category: MFS;SLC;SLC45